Transcription factor: PITX3 (paired like homeodomain 3)
Species: Homo sapiens
Database: CollecTRI
Content: signed transcription factor to target gene interactions collected from curated and text-mined resources

Activated targets (7):
- BDNF (brain derived neurotrophic factor): ExTRI, GEREDB; PMID 17350004, 18646205
- F3 (coagulation factor III, tissue factor): NTNU curated; PMID 15226367
- GDNF (glial cell derived neurotrophic factor): ExTRI, GEREDB; PMID 17350004, 18646205
- MIP (major intrinsic protein of lens fiber): ExTRI, TRRUST; PMID 21698120
- SLC18A2 (solute carrier family 18 member A2): ExTRI, GEREDB; PMID 19780901, 22069189
- SLC6A3 (solute carrier family 6 member 3): GEREDB; PMID 19780901
- TH (tyrosine hydroxylase): ExTRI, GOA, TRRUST; PMID 10800925, 11299318, 15950611, 17184956, 19825428, 21368136, 22223473

Repressed targets (2):
- NES (nestin): GEREDB; PMID 18385323
- SOX2 (SRY-box transcription factor 2): GEREDB; PMID 18385323

Targets with no sign in the literature, counted as activated by default (15):
- ALDH1A1 (aldehyde dehydrogenase 1 family member A1): ExTRI, NTNU curated; PMID 22069189
- ALDH2 (aldehyde dehydrogenase 2 family member): ExTRI; PMID 10585298
- C1QA (complement C1q A chain): ExTRI; PMID 21915248
- CCK (cholecystokinin): ExTRI; PMID 23863478
- DLK1 (delta like non-canonical Notch ligand 1): ExTRI; PMID 19515692
- IL1B (interleukin 1 beta): ExTRI; PMID 18042638
- KLHL1 (kelch like family member 1): GEREDB; PMID 19515692
- MPO (myeloperoxidase): ExTRI; PMID 23808561
- PITX3 (paired like homeodomain 3): ExTRI; PMID 15950611, 20175877
- PTPRU (protein tyrosine phosphatase receptor type U): ExTRI, GEREDB; PMID 19515692
- PTX3 (pentraxin 3): ExTRI; PMID 18042638
- TNF (tumor necrosis factor): ExTRI; PMID 14726497
- TNFAIP3 (TNF alpha induced protein 3): ExTRI; PMID 18042638
- TNFAIP6 (TNF alpha induced protein 6): ExTRI; PMID 12040004
- TNPO1 (transportin 1): ExTRI; PMID 21698120
